Organism: Homo sapiens
Source: PhosphoSitePlus regulatory sites

Modified sites with a known effect (1):
- S12 phosphorylation: GLLPLFSsPAGGVLG | function: O-GlcNAc glycosylation; molecular association, regulation; enzymatic activity, inhibited | protein binding: MGAT1 (disrupted) | note: inhibits glycosylation | PMID 36417860

Protein: MAN1A1 (mannosidase alpha class 1A member 1)
Protein type: Calcium-binding; EC 3.2.1.113; Endoplasmic reticulum; Glycan Metabolism - N-glycan biosynthesis; Hydrolase; Membrane protein, integral
UniProt: P33908
